Ortholog: E3 SUMO-protein ligase PML
KEGG ortholog K10054
Symbol: PML, TRIM19
EC: 2.3.2.-

Pathways:
* Ubiquitin mediated proteolysis (map04120)
* Endocytosis (map04144)
* Influenza A (map05164)
* Herpes simplex virus 1 infection (map05168)
* Pathways in cancer (map05200)
* Transcriptional misregulation in cancer (map05202)
* Acute myeloid leukemia (map05221)

Diseases:
* Acute myeloid leukemia (H00003)
* Acute promyelocytic leukemia (H02542)

Functional classification:
* KEGG Orthology (KO) > Brite Hierarchies > Protein families: genetic information processing > Ubiquitin system
* Ubiquitin system > Ubiquitin ligases (E3) > UBL E3 ligases

Genes in model organisms:
* Homo sapiens (human): PML
* Mus musculus (house mouse): Pml
* Rattus norvegicus (rat): Pml

References:
* Guo A et al. The function of PML in p53-dependent apoptosis. Nat Cell Biol 2:730-6 (2000) doi:10.1038/35036365
* Lin HK et al. Cytoplasmic PML function in TGF-beta signalling. Nature 431:205-11 (2004) doi:10.1038/nature02783
* de The H et al. The PML-RAR alpha fusion mRNA generated by the t(15;17) translocation in acute promyelocytic leukemia encodes a functionally altered RAR. Cell 66:675-84 (1991) PMID:1652369
